STRBP: innate immunity interactions
Curated in InnateDB. Organism: Homo sapiens.

- BMI1 physically associates with STRBP (physical association). coimmunoprecipitation, epithelial cell, prostate gland, PMID 24457600
- RNF2 (RING1B) physically associates with STRBP (physical association). anti bait coimmunoprecipitation, epithelial cell, prostate gland, PMID 24457600